Organism: Saccharomyces cerevisiae S288C
Source: Saccharomyces Genome Database

Activated targets (1):
- FLO11 (YIR019C), Flo11p: Northern assay

Regulator: MIT1
Regulator gene: YEL007W, Mit1p
